MNXR167480: reaction in the MetaNetX namespace

Reaction: (9Z)-octadecenoate + H(+) + 2-(9Z,12Z-octadecadienoyl)-glycerol = 1-(9Z-octadecenoyl)-2-(9Z,12Z-octadecadienoyl)-sn-glycerol + H2O
Mass and charge balanced.
Compounds:
- (9Z)-octadecenoate (MNXM1364393; chebi:30823), C18H33O2, charge -1, SMILES CCCCCCCC/C=C\CCCCCCCC(=O)[O-]
- H(+) (MNXM1; mnx:PROTON), H, charge 1, SMILES [H+]
- 2-(9Z,12Z-octadecadienoyl)-glycerol (MNXM62013; chebi:75457), C21H38O4, charge 0, SMILES CCCCC/C=C\C/C=C\CCCCCCCC(=O)OC(CO)CO
- 1-(9Z-octadecenoyl)-2-(9Z,12Z-octadecadienoyl)-sn-glycerol (MNXM49578; chebi:75450), C39H70O5, charge 0, SMILES CCCCC/C=C\C/C=C\CCCCCCCC(=O)O[C@@H](CO)COC(=O)CCCCCCC/C=C\CCCCCCCC
- H2O (WATER; mnx:WATER), H2O, charge 0, SMILES [H]O[H]

The same reaction in each source database:
- Rhea 38523: 1-(9Z-octadecenoyl)-2-(9Z,12Z-octadecadienoyl)-sn-glycerol + H2O = 2-(9Z,12Z-octadecadienoyl)-glycerol + (9Z)-octadecenoate + H(+)
